An enzyme

Reaction
* ATP + H2O + Cu+[side 1] = ADP + phosphate + Cu+[side 2]

Substrates
* ATP; H2O; Cu+[side 1]

Products
* ADP; phosphate; Cu+[side 2]

The enzyme described above: P-type Cu+ transporter
EC 7.2.2.8
Class: Translocases > Catalysing the translocation of inorganic cations > Linked to the hydrolysis of a nucleoside triphosphate
Systematic name: ATP phosphohydrolase (P-type, Cu+-exporting)
Also called: Cu+-exporting ATPase (ambiguous); copA (gene name); ATP7A (gene name); ATP7B (gene name)

Comment
* A P-type ATPase that undergoes covalent phosphorylation during the transport cycle. This enzyme transports Cu+ or Ag+, and cannot transport the divalent ions, contrary to EC 7.2.2.9, P-type Cu2+ transporter, which mainly transports the divalent copper ion.

Orthologs
* copper-transporting P-type ATPase V (ctpV, K12956)
* P-type Cu+ transporter (copA, ctpA, K17686): human ATP7A, ATP7B; budding yeast CCC2; Arabidopsis HMA5, PAA1, PAA2, RAN1; E. coli copA

History
* EC 7.2.2.8 created 2013 as EC 3.6.3.54, transferred 2018 to EC 7.2.2.8

References
* Fan B and Rosen BP. Biochemical characterization of CopA, the Escherichia coli Cu(I)-translocating P-type ATPase. J Biol Chem 277:46987-92 (2002) PMID:12351646
* Banci L et al. Solution structure of the N-terminal domain of a potential copper-translocating P-type ATPase from Bacillus subtilis in the apo and Cu(I) loaded states. J Mol Biol 317:415-29 (2002) PMID:11922674
* Mandal AK and Arguello JM. Functional roles of metal binding domains of the Archaeoglobus fulgidus Cu(+)-ATPase CopA. Biochemistry 42:11040-7 (2003) PMID:12974640
* Gonzalez-Guerrero M and Arguello JM. Mechanism of Cu+-transporting ATPases: soluble Cu+ chaperones directly transfer Cu+ to transmembrane transport sites. Proc Natl Acad Sci U S A 105:5992-7 (2008) PMID:18417453
* Lewis D et al. Distinctive features of catalytic and transport mechanisms in mammalian sarco-endoplasmic reticulum Ca2+ ATPase (SERCA) and Cu+ (ATP7A/B) ATPases. J Biol Chem 287:32717-27 (2012) PMID:22854969
* Tadini-Buoninsegni F et al. ATP dependent charge movement in ATP7B Cu+-ATPase is demonstrated by pre-steady state electrical measurements. FEBS Lett 584:4619-22 (2010) PMID:20965182
* Mattle D et al. On allosteric modulation of P-type Cu(+)-ATPases. J Mol Biol 425:2299-308 (2013) PMID:23500486
